Relations of Homo sapiens IL1RAP in Comparative Toxicogenomics Database, through Pathway Commons
This database curates links between chemicals and genes. Its gene-to-gene pairs are inferred by rule, often only because both genes are linked to the same chemical, so the cited papers may not show a direct effect.

IL1RAP has its expression controlled by INS [PMID 28628672]; NOG [PMID 27188386].
IL1RAP is affected by 17beta-estradiol [PMID 31614463, 32145629]; 3-isobutyl-1-methyl-7H-xanthine [PMID 28628672]; 4,4'-sulfonyldiphenol [PMID 28628672]; 4-\{[(5,5,8,8-tetramethyl-5,6,7,8-tetrahydronaphthalen-2-yl)carbonyl]amino\}benzoic acid [PMID 16982809]; Arsenic [PMID 24675094, 25304211]; CGP 52608 [PMID 28238834]; Copper [PMID 30911355]; FR900359 [PMID 37730182]; Rosiglitazone [PMID 16982809]; S-(1,2-dichlorovinyl)-L-cysteine [PMID 35811015]; Silver [PMID 22342292]; Zinc deficiency [PMID 16979875]; aflatoxin B1 [PMID 27153756, 30157460]; all-trans-retinoic acid [PMID 33167477]; aripiprazole [PMID 31476115]; aristolochic acid A [PMID 33212167]; benzene [PMID 33064461]; benzo[a]pyrene [PMID 27901495]; benzo[e]pyrene [PMID 30157460]; bisphenol A [PMID 20678512, 25181051]; bisphenol F [PMID 28628672]; cadmium atom [PMID 22562489]; cadmium selenide [PMID 22342292]; calcitriol [PMID 26485663]; chelator [PMID 30911355].
IL1RAP is affected by cisplatin [PMID 27392435]; copper(II) sulfate [PMID 19549813]; coumarin [PMID 35688186]; crocidolite asbestos [PMID 29523930]; cyclosporin A [PMID 27989131]; dexamethasone [PMID 28628672]; dorsomorphin [PMID 27188386]; erlotinib hydrochloride [PMID 27738319]; ethyl methanesulfonate [PMID 23649840]; febuxostat [PMID 35866629]; fullerene [PMID 22342292]; indometacin [PMID 28628672]; lead(0) [PMID 28903495]; lipopolysaccharide [PMID 17321000, 25613284, 31059760, 35811015]; mercury dibromide [PMID 27188386]; methapyrilene [PMID 30157460]; methyl methanesulfonate [PMID 23649840]; methylmercury chloride [PMID 28001369]; nickel atom [PMID 25583101]; ozone [PMID 31476115]; paracetamol [PMID 19784758, 29067470, 31059760, 33387578]; pesticide [PMID 28396702]; phenylmercury acetate [PMID 27188386]; phorbol 13-acetate 12-myristate [PMID 16979875]; pinosylvin [PMID 23333577].
IL1RAP is affected by potassium chromate [PMID 22714537]; quercetin [PMID 30152185]; raloxifene hydrochloride [PMID 14699072]; ribonucleotide; sunitinib [PMID 31533062]; titanium dioxide [PMID 22342292]; valproic acid [PMID 23179753, 25979313, 28001369, 29154799]; vorinostat [PMID 27188386].
IL1RAP is in a complex with RORA.